Category: Acquired Polyneuropathy
Organism: Homo sapiens
Source: DisGeNet, disease

Members (3):
- EPO, PNPLA6, SCP2